ArgR regulon
Rhodococcus erythropolis PR4, RegPrecise 3

Biological process: Arginine biosynthesis
Effector: Arginine
Regulator family: ArgR
Regulator locus tag: RER_32790
Regulog: ArgR - Nocardiaceae
Regulator type: Transcription factor
Regulation mode: repressor (activator)
Size: 8 genes in 1 operons
Method: comparative genomics reconstruction; positions are relative to the first gene's start codon

Regulated operons:
Operon argC-argJ-argB-argD-argF-argR-argG-argH
  Site: GATGCACAATGATGCATA at -27 (score 5.8)
  argC (RER_32840): N-acetyl-gamma-glutamyl-phosphate reductase (EC 1.2.1.38)
  argJ (RER_32830): Glutamate N-acetyltransferase (EC 2.3.1.35) / N-acetylglutamate synthase (EC 2.3.1.1)
  argB (RER_32820): Acetylglutamate kinase (EC 2.7.2.8)
  argD (RER_32810): Acetylornithine aminotransferase (EC 2.6.1.11)
  argF (RER_32800): Ornithine carbamoyltransferase (EC 2.1.3.3)
  argR (RER_32790): Arginine metabolism transcriptional regulator ArgR, ArgR family
  argG (RER_32780): Argininosuccinate synthase (EC 6.3.4.5)
  argH (RER_32770): Argininosuccinate lyase (EC 4.3.2.1)
